Organism: Mus musculus
Assembly: Heterodimer

Components:
- Itgb1 (Integrin beta-1, UniProt P09055), 1 copy
- Itga1 (Integrin alpha-1, UniProt Q3V3R4), 1 copy

Evidence: biological system reconstruction evidence based on inference from background scientific knowledge used in manual assertion (ECO:0005547)
References: PMID 19693543, PMID 12297042

Complex: Integrin alpha1-beta1 complex
Complex Portal accession: CPX-3114
Also called: alpha-1/beta-1 integrin complex; alpha1-beta1 integrin complex

Cell adhesion, bi-directional signaling receptor which functions as a link between the extra-cellular matrix and the cytoskeleton.

Properties: Heterodimer of an alpha and a beta subunit. The alpha subunit is composed of an heavy and a light chain linked by a disulfide bond. The ligand-binding site forms in a region at the intersection of the integrin alpha-chain beta-propeller and the betaI domain, with the alpha chain being central in determining ligand specificity.

Gene Ontology: alpha1-beta1 integrin complex (GO:0034665); transmembrane signaling receptor activity (GO:0004888); integrin-mediated signaling pathway (GO:0007229); cell-matrix adhesion (GO:0007160)